A biochemical reaction

[Equation]
D-glycero-alpha-D-manno-Heptose 7-phosphate + ATP <=> D-glycero-alpha-D-manno-Heptose 1,7-bisphosphate + ADP

[Compounds]
* ATP (C00002, C10H16N5O13P3)
* ADP (C00008, C10H15N5O10P2)
* D-glycero-alpha-D-manno-Heptose 7-phosphate (C19878, C7H15O10P)
* D-glycero-alpha-D-manno-Heptose 1,7-bisphosphate (C19879, C7H16O13P2)

[Substrate-product pairs]
* ATP / ADP (RC00002)
* D-glycero-alpha-D-manno-Heptose 7-phosphate / D-glycero-alpha-D-manno-Heptose 1,7-bisphosphate (RC00078)

[Pathways]
* Biosynthesis of various nucleotide sugars (map00541)
* Metabolic pathways (map01100)
* Biosynthesis of nucleotide sugars (map01250)

[Modules]
* GDP-DDmanHep biosynthesis, sedoheptulose-7P => GDP-DDmanHep (M01028)

Name of this reaction: ATP:D-glycero-alpha-D-manno-heptose 7-phosphate 1-phosphotransferase
KEGG reaction R09770

[Enzymes]
* D-glycero-alpha-D-manno-heptose-7-phosphate kinase (EC 2.7.1.168)

[Orthologs]
* D-glycero-alpha-D-manno-heptose-7-phosphate kinase (hddA, K07031)

[Cross-references]
* RHEA: 27573
